Organism: Homo sapiens
Category: Metabolic

Proteins:
Cytochrome P450 3A4 (CYP3A4, P08684)

Compounds and other labels in the diagram:
Cephalexin; Liver

Summary:
Metabolites of sildenafil are predicted with biotransformer.

References:
PMID 35536252

Pathway: Cephalexin Predicted Metabolism Pathway (PW176326)